Enzyme: PTPN9
Organism: Homo sapiens
Modification: dephosphorylation
Protein name: Tyrosine-protein phosphatase non-receptor type 9

Substrates and sites (the sources may list a subunit or partner of the modifying enzyme):
- INSR: Tyr999 [SIGNOR; PMID 16679294]; Tyr1185 [SIGNOR; PMID 16679294]; Tyr1189 [SIGNOR; PMID 16679294]; Tyr1190 [SIGNOR; PMID 16679294]
- NSF: Tyr83 [SIGNOR; PMID 15322554]
- STAT3: Tyr705 [SIGNOR; PMID 22394684]